A KEGG ortholog group

Functional classification:
KEGG Orthology (KO) > Brite Hierarchies > Protein families: signaling and cellular processes > Transporters
Transporters > Solute carrier family (SLC) > SLC4: Bicarbonate transporter

Name of this ortholog: solute carrier family 4 (sodium bicarbonate cotransporter), member 9
KEGG ortholog K13860
Symbol: SLC4A9, AE4

Genes in model organisms:
Homo sapiens (human): SLC4A9
Mus musculus (house mouse): Slc4a9
Rattus norvegicus (rat): Slc4a9

Cross-references:
GO: 0005452
TC: 2.A.31.2.5

References:
Ko SB et al. AE4 is a DIDS-sensitive Cl(-)/HCO(-)(3) exchanger in the basolateral membrane of the renal CCD and the SMG duct. Am J Physiol Cell Physiol 283:C1206-18 (2002) doi:10.1152/ajpcell.00512.2001
Parker MD and Boron WF. The divergence, actions, roles, and relatives of sodium-coupled bicarbonate transporters. Physiol Rev 93:803-959 (2013) doi:10.1152/physrev.00023.2012
